MNXR168037: reaction in the MetaNetX namespace

Reaction: 1-O-hexadecyl-2-succinyl-sn-glycero-3-phosphocholine (MNXM146848) + H2O (WATER) = H(+) (MNXM1) + succinate (MNXM25) + 1-O-hexadecyl-sn-glycero-3-phosphocholine (MNXM60417)
Mass and charge balanced.

The same reaction in each source database:
- Rhea 41696: 1-O-hexadecyl-2-succinyl-sn-glycero-3-phosphocholine + H2O = 1-O-hexadecyl-sn-glycero-3-phosphocholine + succinate + H(+)
